LY96: pathway-derived functional interactions
Reactome functional interaction network. Organism: Homo sapiens.

LY96 acts on [activation, same complex, shared input] CHUK, IKBKB, IKBKG, IRAK1.
LY96 acts on [activation] RHOA, SNAP23.
LY96 acts on and is acted on by [catalysis, shared input] RPS27A, UBA52, UBB, UBC.
LY96 inhibits (-) [inhibition, same complex, shared input] CASP8, FADD, RIPK1, TRAF3.
LY96 is acted on by [activation, same complex, shared input] CD14.
LY96 is acted on by [activation] PLCG2.
LY96 is acted on by [catalysis] BIRC2, BIRC3, UBE2D1, UBE2D2, UBE2D3.
LY96 is functionally linked, without direction, to [activation, inhibition, same complex, shared input] TRAF6.
LY96 is functionally linked, without direction, to [same complex, same reaction, shared input] OPTN, RIPK3, SARM1.
LY96 is functionally linked, without direction, to [same complex, shared input] BGN, BTK, EHHADH, FGA, FGB, FGG, HMGB1, HSPD1, IKBKE, IRAK2, IRAK4, IRF3, IRF7, MAP3K7, MYD88, S100A1, S100A8, S100A9, TAB1, TAB2, TAB3, TANK, TBK1, TICAM1, TICAM2, TIRAP, TLR1, TLR2, TLR4.
LY96 is functionally linked, without direction, to [same complex] EIF2AK2, TOLLIP.
LY96 is inhibited by (-) [inhibition] CD180, IRAK3, LY86, PTPN11, SIGIRR, SOCS1.